# PdxR regulon

Organism: Enterococcus faecalis V583
Source: RegPrecise 3
Regulator type: Transcription factor
Size: 6 genes in 4 operons
Method: comparative genomics reconstruction; positions are relative to the first gene's start codon

Regulated operons:
- EF1937. Site: AATTGGCTG-(10)-CAGTCAATT at -54 (score 9.1). Genes: EF1937: Acetyltransferase (EC 2.3.1.-).
- pdxK. Site: AATTGGCTG-(10)-AAGCCAATT at -86 (score 9.4). Genes: pdxK (EF0202): Novel pyridoxal kinase, ThiD family (EC 2.7.1.35).
- pdxR. Site: AACTGGATT-(10)-CATCCAATT at -43 (score 8.3). Genes: pdxR (EF2426): Predicted transcriptional regulator of pyridoxine metabolism, GntR family.
- pdxK2-pdxU2-COG4475. Site: AAGTGGCTG-(10)-CTGCCAATT at -89 (score 8.7). Genes: pdxK2 (EF1969): Novel pyridoxal kinase, thiD family (EC 2.7.1.35); pdxU2 (EF1968): Substrate-specific component PdxU2 of predicted pyridoxin-related ECF transporter; COG4475 (EF1967): Hypothetical protein ywlG.

Biological process: Pyridoxine biosynthesis
Effector: Pyridoxal-5-phosphate
Regulator family: GntR/MocR
Regulator locus tag: EF2426
Regulog: PdxR - Enterococcaceae
